RLIM: innate immunity interactions
Curated in InnateDB. Organism: Homo sapiens.

- Complex of 19 interactors (physical association). anti tag coimmunoprecipitation, epithelial cell, embryonic kidney cell line, PMID 21903422
- RLIM interacts with PRDM1 (physical association; RLIM dna). chromatin immunoprecipitation assay, B cell, plasmacytoma cell line, PMID 20421211